Pathway figure: An abbreviated summary of phenotypes resulting from HIPPO inactivation and/or YAP/TAZ activation in cell types relevant to the adult heart
Paper: Beyond the cardiomyocyte: consideration of HIPPO pathway cell type specificity. Dominic P. Del Re. Circ Res. 2018 Jun 22;123(1):30-32. PMC6053276, F2

Caption: An abbreviated summary of phenotypes resulting from HIPPO inactivation and/or YAP/TAZ activation in cell types relevant to the adult heart. Generally, YAP/TAZ are restrained by basal HIPPO activity under physiological conditions. Further HIPPO activation can elicit opposite phenotypes of those noted, although this has not been validated in all cell types. To date, the majority of studies that focused on non-myocyte HIPPO-YAP signaling were carried out in non-cardiac systems.
